References for The Camphor Resistance or Fluoride Exporter (Fluc) Family (TC 1.A.43)

Baker, J.L., N. Sudarsan, Z. Weinberg, A. Roth, R.B. Stockbridge, and R.R. Breaker. (2012). Widespread genetic switches and toxicity resistance proteins for fluoride. Science 335: 233-235.
Hu, K.H., E. Liu, K. Dean, M. Gingras, W. DeGraff, and N.J. Trun. (1996). Overproduction of three genes leads to camphor resistance and chromosome condensation in Escherichia coli. Genetics 143: 1521-1532.
Ji, C., R.B. Stockbridge, and C. Miller. (2014). Bacterial fluoride resistance, Fluc channels, and the weak acid accumulation effect. J Gen Physiol 144: 257-261.
Johnston, N.R. and S.A. Strobel. (2019). Nitrate and Phosphate Transporters Rescue Fluoride Toxicity in Yeast. Chem Res Toxicol 32: 2305-2319.
Last, N.B., L. Kolmakova-Partensky, T. Shane, and C. Miller. (2016). Mechanistic signs of double-barreled structure in a fluoride ion channel. Elife 5:.
Li, S., K.D. Smith, J.H. Davis, P.B. Gordon, R.R. Breaker, and S.A. Strobel. (2013). Eukaryotic resistance to fluoride toxicity mediated by a widespread family of fluoride export proteins. Proc. Natl. Acad. Sci. USA 110: 19018-19023.
McIlwain, B.C., K. Martin, E.A. Hayter, and R.B. Stockbridge. (2020). An Interfacial Sodium Ion is an Essential Structural Feature of Fluc Family Fluoride Channels. J. Mol. Biol. [Epub: Ahead of Print]
Picoli, C., E. Soleilhac, A. Journet, C. Barette, M. Comte, C. Giaume, F. Mouthon, M.O. Fauvarque, and M. Charvériat. (2019). High-Content Screening Identifies New Inhibitors of Connexin 43 Gap Junctions. Assay Drug Dev Technol 17: 240-248.
Pornillos, O. and G. Chang. (2006). Inverted repeat domains in membrane proteins. FEBS Lett. 580: 358-362.
Pornillos, O., Y.J. Chen, A.P. Chen, and G. Chang. (2005). X-ray structure of the EmrE multidrug transporter in complex with a substrate. Science 310: 1950-1953.
Sand, O., M. Gingras, N. Beck, C. Hall, and N. Trun. (2003). Phenotypic characterization of overexpression or deletion of the Escherichia coli crcA, cspE and crcB genes. Microbiology 149: 2107-2117.
Smith, K.D., P.B. Gordon, A. Rivetta, K.E. Allen, T. Berbasova, C. Slayman, and S.A. Strobel. (2015). Yeast Fex1p Is a Constitutively Expressed Fluoride Channel with Functional Asymmetry of Its Two Homologous Domains. J. Biol. Chem. 290: 19874-19887.
Stockbridge, R.B., A. Koide, C. Miller, and S. Koide. (2014). Proof of dual-topology architecture of Fluc F(-) channels with monobody blockers. Nat Commun 5: 5120.
Stockbridge, R.B., J.L. Robertson, L. Kolmakova-Partensky, and C. Miller. (2013). A family of fluoride-specific ion channels with dual-topology architecture. Elife 2: e01084.
Stockbridge, R.B., L. Kolmakova-Partensky, T. Shane, A. Koide, S. Koide, C. Miller, and S. Newstead. (2015). Crystal structures of a double-barrelled fluoride ion channel. Nature 525: 548-551.